itr (ZFIN:ZDB-GENE-070117-2134)
Organism: Danio rerio
Type: Gene Ontology causal activity model

Annotated activities:
- ZDB-GENE-070117-2134 acts causally upstream of or within central nervous system maturation [mutant phenotype: PMID 9007242]
- ZDB-GENE-070117-2134 acts causally upstream of or within ventricular system development [mutant phenotype: PMID 9007242]